# BREAKFIELD_PREDICTED_ATH-MIR156D

Organism: Arabidopsis thaliana
Source: PlantGSEA

Predicted targets of ath-miR156d according to Breakfield et al., Genome Research 2011.

Genes (19):
- AT1G62305 (Core-2/I-branching beta-1,6-N-acetylglucosaminyltransferase family protein)
- AT1G69170 (Squamosa promoter-binding protein-like (SBP domain) transcription factor family protein)
- AT2G21840 (Cysteine/Histidine-rich C1 domain family protein)
- AT2G46850 (Protein kinase superfamily protein)
- AT3G28690 (Protein kinase superfamily protein)
- MIR156d (microRNA ath-MIR156d precursor)
- MIR156e (ncRNA)
- MIR156f (ncRNA)
- MIR156g (ncRNA)
- SPL10 (squamosa promoter binding protein-like 10)
- SPL11 (squamosa promoter-like 11)
- SPL13A (Squamosa promoter-binding protein-like (SBP domain) transcription factor family protein)
- SPL13B (Squamosa promoter-binding protein-like (SBP domain) transcription factor family protein)
- SPL15 (squamosa promoter binding protein-like 15)
- SPL2
- SPL3 (squamosa promoter binding protein-like 3)
- SPL4 (squamosa promoter binding protein-like 4)
- SPL5 (squamosa promoter binding protein-like 5)
- SPL9 (squamosa promoter binding protein-like 9)

Collection: other
